1-hydroxycumene (cpd23508) in ModelSEED biochemistry

formula C9H12O, charge 0, mass 136.0; SMILES CC(C)(O)c1ccccc1; InChIKey BDCFWIDZNLCTMF-UHFFFAOYSA-N

Synonyms: 2-phenyl-2-propanol; 2-phenylisopropanol; 2-phenylpropan-2-ol; alpha,alpha-dimethylbenzenemethanol; alpha,alpha-dimethylbenzyl aldohol; alpha-cumyl alcohol; dimethylphenylcarbinol; dimethylphenylmethanol

MetaCyc CPD-12643; ChEBI 131607

Formed in:
- Linoleate + cumene hydroperoxide => Vernolic acid + 1-hydroxycumene (rxn22040, EC 1.11.-.-)
- thioredoxin-dithiol + cumene hydroperoxide <=> H2O + trdox + 1-hydroxycumene (rxn55544)
- 2 GSH + cumene hydroperoxide => H2O + Oxidized glutathione + 1-hydroxycumene (rxn56757)